Xylenes
Danio rerio, Comparative Toxicogenomics Database, MeSH D014992

Interactions in context:
- [Toluene co-treated with Xylenes co-treated with ethylbenzene co-treated with Benzene co-treated with Styrene co-treated with Formaldehyde] results in decreased methylation of ADRB2B gene (PMID 38070821)
- [Toluene co-treated with Xylenes co-treated with ethylbenzene co-treated with Benzene co-treated with Styrene co-treated with Formaldehyde] results in decreased methylation of CACNG2A gene (PMID 38070821)
- [Toluene co-treated with Xylenes co-treated with ethylbenzene co-treated with Benzene co-treated with Styrene co-treated with Formaldehyde] results in increased expression of CACNG2A mRNA (PMID 38070821)
- [Toluene co-treated with Xylenes co-treated with ethylbenzene co-treated with Benzene co-treated with Styrene co-treated with Formaldehyde] results in increased methylation of CACNG6B gene (PMID 38070821)
- [Toluene co-treated with Xylenes co-treated with ethylbenzene co-treated with Benzene co-treated with Styrene co-treated with Formaldehyde] results in decreased methylation of CAMK2G1 gene (PMID 38070821)
- [Toluene co-treated with Xylenes co-treated with ethylbenzene co-treated with Benzene co-treated with Styrene co-treated with Formaldehyde] results in increased expression of CAMK2G1 mRNA (PMID 38070821)
- [Toluene co-treated with Xylenes co-treated with ethylbenzene co-treated with Benzene co-treated with Styrene co-treated with Formaldehyde] results in decreased expression of CCL27A mRNA (PMID 38070821)
- [Toluene co-treated with Xylenes co-treated with ethylbenzene co-treated with Benzene co-treated with Styrene co-treated with Formaldehyde] results in decreased expression of CYP2K18 mRNA (PMID 38070821)
- [Toluene co-treated with Xylenes co-treated with ethylbenzene co-treated with Benzene co-treated with Styrene co-treated with Formaldehyde] results in increased expression of DAAM1A mRNA (PMID 38070821)
- [Toluene co-treated with Xylenes co-treated with ethylbenzene co-treated with Benzene co-treated with Styrene co-treated with Formaldehyde] results in increased methylation of DAAM1A gene (PMID 38070821)
- [Toluene co-treated with Xylenes co-treated with ethylbenzene co-treated with Benzene co-treated with Styrene co-treated with Formaldehyde] results in decreased expression of DSC2L mRNA (PMID 38070821)
- [Toluene co-treated with Xylenes co-treated with ethylbenzene co-treated with Benzene co-treated with Styrene co-treated with Formaldehyde] results in increased methylation of DSC2L gene (PMID 38070821)
- [Toluene co-treated with Xylenes co-treated with ethylbenzene co-treated with Benzene co-treated with Styrene co-treated with Formaldehyde] results in increased expression of EP300B mRNA (PMID 38070821)
- [Toluene co-treated with Xylenes co-treated with ethylbenzene co-treated with Benzene co-treated with Styrene co-treated with Formaldehyde] results in increased methylation of EP300B gene (PMID 38070821)
- [Toluene co-treated with Xylenes co-treated with ethylbenzene co-treated with Benzene co-treated with Styrene co-treated with Formaldehyde] results in decreased expression of FGF19 mRNA (PMID 38070821)
- [Toluene co-treated with Xylenes co-treated with ethylbenzene co-treated with Benzene co-treated with Styrene co-treated with Formaldehyde] results in decreased methylation of FGFR1A gene (PMID 38070821)
- [Toluene co-treated with Xylenes co-treated with ethylbenzene co-treated with Benzene co-treated with Styrene co-treated with Formaldehyde] results in decreased expression of GHRH mRNA (PMID 38070821)
- [Toluene co-treated with Xylenes co-treated with ethylbenzene co-treated with Benzene co-treated with Styrene co-treated with Formaldehyde] results in decreased methylation of GRK3 gene (PMID 38070821)
- [Toluene co-treated with Xylenes co-treated with ethylbenzene co-treated with Benzene co-treated with Styrene co-treated with Formaldehyde] results in increased expression of GRK3 mRNA (PMID 38070821)
- [Toluene co-treated with Xylenes co-treated with ethylbenzene co-treated with Benzene co-treated with Styrene co-treated with Formaldehyde] results in decreased expression of HBBE3 mRNA (PMID 38070821)
- [Toluene co-treated with Xylenes co-treated with ethylbenzene co-treated with Benzene co-treated with Styrene co-treated with Formaldehyde] results in decreased methylation of HCN4L gene (PMID 38070821)
- [Toluene co-treated with Xylenes co-treated with ethylbenzene co-treated with Benzene co-treated with Styrene co-treated with Formaldehyde] results in increased expression of HCN4L mRNA (PMID 38070821)
- [Toluene co-treated with Xylenes co-treated with ethylbenzene co-treated with Benzene co-treated with Styrene co-treated with Formaldehyde] results in increased expression of HE1.1 mRNA (PMID 38070821)
- Azacitidine inhibits the reaction [[Toluene co-treated with Xylenes co-treated with ethylbenzene co-treated with Benzene co-treated with Styrene co-treated with Formaldehyde] results in decreased expression of HGFA mRNA] (PMID 38070821)
- [Toluene co-treated with Xylenes co-treated with ethylbenzene co-treated with Benzene co-treated with Styrene co-treated with Formaldehyde] results in decreased expression of HGFA mRNA (PMID 38070821)
- [Toluene co-treated with Xylenes co-treated with ethylbenzene co-treated with Benzene co-treated with Styrene co-treated with Formaldehyde] results in decreased methylation of HGFA gene (PMID 38070821)
- [Toluene co-treated with Xylenes co-treated with ethylbenzene co-treated with Benzene co-treated with Styrene co-treated with Formaldehyde] results in increased expression of LEPB mRNA (PMID 38070821)
- [Toluene co-treated with Xylenes co-treated with ethylbenzene co-treated with Benzene co-treated with Styrene co-treated with Formaldehyde] results in decreased methylation of LRP6 gene (PMID 38070821)
- [Toluene co-treated with Xylenes co-treated with ethylbenzene co-treated with Benzene co-treated with Styrene co-treated with Formaldehyde] results in increased expression of MAP4K3A mRNA (PMID 38070821)
- [Toluene co-treated with Xylenes co-treated with ethylbenzene co-treated with Benzene co-treated with Styrene co-treated with Formaldehyde] results in increased methylation of MAP4K3A gene (PMID 38070821)
- [Toluene co-treated with Xylenes co-treated with ethylbenzene co-treated with Benzene co-treated with Styrene co-treated with Formaldehyde] results in decreased phosphorylation of MAPK1 protein (PMID 38070821)
- [Toluene co-treated with Xylenes co-treated with ethylbenzene co-treated with Benzene co-treated with Styrene co-treated with Formaldehyde] results in decreased phosphorylation of MAPK3 protein (PMID 38070821)
- [Toluene co-treated with Xylenes co-treated with ethylbenzene co-treated with Benzene co-treated with Styrene co-treated with Formaldehyde] results in decreased phosphorylation of MAPK8 protein (PMID 38070821)
- [Toluene co-treated with Xylenes co-treated with ethylbenzene co-treated with Benzene co-treated with Styrene co-treated with Formaldehyde] results in increased expression of MEF2CB mRNA (PMID 38070821)
- [Toluene co-treated with Xylenes co-treated with ethylbenzene co-treated with Benzene co-treated with Styrene co-treated with Formaldehyde] results in increased methylation of MEF2CB gene (PMID 38070821)
- [Toluene co-treated with Xylenes co-treated with ethylbenzene co-treated with Benzene co-treated with Styrene co-treated with Formaldehyde] results in increased expression of NTRK1 mRNA (PMID 38070821)
- [Toluene co-treated with Xylenes co-treated with ethylbenzene co-treated with Benzene co-treated with Styrene co-treated with Formaldehyde] results in increased methylation of NTRK1 gene (PMID 38070821)
- [Toluene co-treated with Xylenes co-treated with ethylbenzene co-treated with Benzene co-treated with Styrene co-treated with Formaldehyde] results in increased expression of PROX1A mRNA (PMID 38070821)
- [Toluene co-treated with Xylenes co-treated with ethylbenzene co-treated with Benzene co-treated with Styrene co-treated with Formaldehyde] results in increased methylation of PROX1A gene (PMID 38070821)
- [Toluene co-treated with Xylenes co-treated with ethylbenzene co-treated with Benzene co-treated with Styrene co-treated with Formaldehyde] results in decreased methylation of RAPGEF3 gene (PMID 38070821)
- [Toluene co-treated with Xylenes co-treated with ethylbenzene co-treated with Benzene co-treated with Styrene co-treated with Formaldehyde] results in increased expression of RAPGEF3 mRNA (PMID 38070821)
- [Toluene co-treated with Xylenes co-treated with ethylbenzene co-treated with Benzene co-treated with Styrene co-treated with Formaldehyde] results in increased methylation of RBPJB gene (PMID 38070821)
- [Toluene co-treated with Xylenes co-treated with ethylbenzene co-treated with Benzene co-treated with Styrene co-treated with Formaldehyde] results in decreased expression of SCPP9 mRNA (PMID 38070821)
- [Toluene co-treated with Xylenes co-treated with ethylbenzene co-treated with Benzene co-treated with Styrene co-treated with Formaldehyde] results in increased expression of TAOK3A mRNA (PMID 38070821)
- [Toluene co-treated with Xylenes co-treated with ethylbenzene co-treated with Benzene co-treated with Styrene co-treated with Formaldehyde] results in increased methylation of TAOK3A gene (PMID 38070821)
- [Toluene co-treated with Xylenes co-treated with ethylbenzene co-treated with Benzene co-treated with Styrene co-treated with Formaldehyde] results in decreased expression of UGT5A4 mRNA (PMID 38070821)
- [Toluene co-treated with Xylenes co-treated with ethylbenzene co-treated with Benzene co-treated with Styrene co-treated with Formaldehyde] results in increased expression of VTG1 mRNA (PMID 38070821)
- [Toluene co-treated with Xylenes co-treated with ethylbenzene co-treated with Benzene co-treated with Styrene co-treated with Formaldehyde] results in increased expression of VTG5 mRNA (PMID 38070821)

Effects on cell and tissue processes:
- [Toluene co-treated with Xylenes co-treated with ethylbenzene co-treated with Benzene co-treated with Styrene co-treated with Formaldehyde] results in increased positive regulation of DNA methylation, in Embryo, Nonmammalian (PMID 38070821)
